SETD3 (Homo sapiens): relations recorded in Comparative Toxicogenomics Database
This database curates links between chemicals and genes. Its gene-to-gene pairs are inferred by rule, often only because both genes are linked to the same chemical, so the cited papers may not show a direct effect.

SETD3 has its expression controlled by INS [PMID 28628672]; NOG [PMID 27188386].
SETD3 is affected by 2-palmitoylglycerol [PMID 37199045]; 3-isobutyl-1-methyl-7H-xanthine [PMID 28628672]; Arsenic [PMID 25304211]; N(alpha)-methyl-L-tryptophan [PMID 31054353]; berberine [PMID 27311644]; bisphenol A [PMID 25181051, 32030086]; bisphenol F [PMID 28628672]; caffeine [PMID 35688186]; cisplatin [PMID 27392435]; dexamethasone [PMID 28628672]; diazinon [PMID 22964155]; dorsomorphin [PMID 27188386]; doxorubicin [PMID 29803840]; indometacin [PMID 28628672]; ivermectin [PMID 32959892]; p-chloromercuribenzoic acid [PMID 26272509, 27188386]; ribonucleotide; silicon dioxide [PMID 34973136]; sodium arsenite [PMID 32844245]; sunitinib [PMID 31533062]; tert-butyl hydroperoxide [PMID 15336504]; trichostatin A [PMID 28542535]; valproic acid [PMID 29154799].